Possible Homo sapiens genes, matched automatically to the figure's text: EGF, MMP2, MMP14, GRB2, SRC, CDC42, TF, FSHB, GNRHR, EGFR

Caption: This figure was drawn according to KEGG pathway (ssc4912), red arrow near the box (general on the right) represents up-regulated miRNAs while blue arrow represents down-regulated miRNAs. The number near the arrow indicates number of miRNAs targeting this gene or its family. For example, 10 up-regulated miRNAs and 3 down-regulated miRNAs were predicted to target FSHβ mRNA 3′-UTR.TF indicates transcription factor involved in FSHβ transcription.
Paper: Differentially Expressed miRNAs after GnRH Treatment and Their Potential Roles in FSH Regulation in Porcine Anterior Pituitary Cell. Rui-Song Ye, et al. PLoS One. 2013;8(2):e57156. PMC3579806, Figure 4
Pathway figure: Differentially Expressed miRNAs after GnRH Treatment and Their Potential Roles in FSH Regulation in Porcine Anterior Pituitary Cell
